Pathway figure: T Helper 9 Cells: A New Player in Immune-Related Diseases
Paper: T Helper 9 Cells: A New Player in Immune-Related Diseases. Jing Chen, et al. DNA Cell Biol. 2019 Oct 1;38(10):1040-1047. PMC6791470, FIG. 1.
Text mining of the figure suggests these Homo sapiens genes: IL4R, STAT6, SMAD2, SMAD4, IRF4, BATF, EZH2, GATA3, FOXP3, FOXO1

Caption: The related cytokine signaling pathways and transcription factors involved in Th9 cell differentiation. PU.1 can directly combine with the IL-9 promoter region and enhance the inhibition of GATA3 on Foxp3; IRF4, which is induced by TCR signaling, regulates the differentiation of Th9 cells through combining with IL-9 promoter region and promoting the interaction between EICE and PU.1, as well as coregulating with BATF and STAT6; Foxo1 affects the differentiation of Th9 cells by combining with the IL-9 promoter region and indirectly regulating PU.1; Blimp-1 represses the Th9 cell differentiation and IL-9 production through binding to PU.1. TGF-β-Smad2/4 signaling regulates IL-9 expression by displacement of EZH2 to promote the differentiation of Th9 cells; IL-4 signaling promotes Th9 differentiation by activating STAT6 to repress Foxp3; TNF-α influences Th9 cell differentiation through TNFR2-STAT5 signaling pathway and NF-κB signaling pathway; OX40/OX40L axis affects the differentiation and IL-9 expression of Th9 cells by activating the NF-κB pathway. BATF, basic leucine zipper transcription factor; Blimp-1, B lymphocyte-induced maturation protein 1; GATA3, GATA-binding protein 3; IL, interleukin; IRF4, interferon regulatory factor 4; NF-κB; STAT, signal transduction and transcription activator; TGF-β, transforming growth factor β; Th9, the helper T cell 9.
